Organism: Escherichia coli K-12 MG1655
Location: Cell inner membrane; Multi-pass membrane protein (Probable)
General function: Involved in ion channel activity
Specific function: Proton-coupled chloride transporter. Functions as antiport system and exchanges two chloride ions for 1 proton. Probably acts as an electrical shunt for an outwardly-directed proton pump that is linked to amino acid decarboxylation, as part of the extreme acid resistance (XAR) response

## Gene Ontology
Component: cell part; membrane
Function: anion channel activity; chloride channel activity; ion channel activity; ion transmembrane transporter activity; substrate-specific transmembrane transporter activity; transmembrane transporter activity; transporter activity; voltage-gated chloride channel activity
Process: anion transport; chloride transport; establishment of localization; inorganic anion transport; ion transport; transmembrane transport; transport

## References
PMID 11258796, PMID 11206551

Protein: H(+)/Cl(-) exchange transporter ClcA (clcA, Z0166, UniProt P58244)